Organism: Mus musculus

Receptors in cell-cell communication lists:
1. NONE: listed by Yuzwa 2016

Ligand: Prdx6
Protein name: Peroxiredoxin-6